Curated chemical-gene interactions, Comparative Toxicogenomics Database
Organism: Rattus norvegicus

Interactions in context:
- the compound inhibits the reaction [Doxorubicin results in increased phosphorylation of AKT1 protein] (PMID 15613977)

Compound: dihydrolipoamide (MeSH C007409)
